Curated chemical-gene interactions, Comparative Toxicogenomics Database
Organism: Homo sapiens

Interactions in context:
- F2 protein results in increased abundance of the compound (PMID 16051184)
- Resveratrol inhibits the reaction [F2 protein results in increased abundance of the compound] (PMID 16051184)
- [VWF protein binds to GP1BA protein binds to GP9 protein binds to GP5 protein] which results in increased abundance of the compound (PMID 12606772)
- [cangrelor binds to and results in decreased activity of P2RY12 protein] which results in decreased abundance of the compound (PMID 12606772)
- [3,3',4,5'-tetrahydroxystilbene results in decreased activity of SYK protein] which results in decreased abundance of the compound (PMID 12606772)

Effects on cell and tissue processes:
- the compound inhibits the reaction [Sunitinib affects calcium-mediated signaling], in Pluripotent Stem Cells, Myocytes, Cardiac (PMID 31025080)
- the compound inhibits the reaction [Sunitinib results in decreased cardiac muscle cell contraction], in Pluripotent Stem Cells, Myocytes, Cardiac (PMID 31025080)

Compound: phosphatidylinositol 3,4,5-triphosphate (MeSH C060974)
